Organism: Homo sapiens

Complexes listed under this subunit:
1. [this subunit] x6 [PDB; PDB:4zka]

Subunit: RBFOX1